MNXR172105: versatile peroxidase

Reaction: Oxidized reactive black 5 (MNXM1099638) + 2 H2O (WATER) = H2O2 (MNXM732620) + Reactive black 5 (MNXM819667)
Not balanced or not checked.
Compounds:
- Oxidized reactive black 5 (MNXM1099638; sabiorkM:30014)
- H2O (WATER; mnx:WATER), H2O, charge 0, SMILES [H]O[H]
- H2O2 (MNXM732620; chebi:16240), H2O2, charge 0, SMILES [H]OO[H]
- Reactive black 5 (MNXM819667; sabiorkM:30015), C26H21N5Na4O19S6, charge 0, SMILES NC1=C2C(=O)/C(=N\NC3=CC=C(S(=O)(=O)CCOS(=O)(=O)[O-])C=C3)C(S(=O)(=O)[O-])=CC2=CC(S(=O)(=O)[O-])=C1/N=N/C1=CC=C(S(=O)(=O)CCOS(=O)(=O)[O-])C=C1.[Na+].[Na+].[Na+].[Na+]
EC numbers: 1.11.1.16 (versatile peroxidase)

The same reaction in each source database:
- SABIO-RK 14209: H2O2 + Reactive black 5 = 2 H2O + Oxidized reactive black 5
